Text mining of the figure suggests these Homo sapiens genes: MMP27, CASP3, MMP19, MMP16, MMP25, MMP28, MMP21, CASP2, MMP12, CASP4, MMP17, MMP11, CASP1, TNFRSF10D, MMP15, MMP1, MMP2, MMP23B, TNFRSF10B, CASP7, CASP8, MMP13, MMP14, CASP14, CASP12, FAS, TNFRSF1A, TNFRSF1B, TNFRSF10A, MMP3, MMP20, CASP6, BID, CASP9, CASP10, MMP24, CASP5, TNFRSF10C, MMP10, MMP9, MMP7, MMP8

Caption: The extrinsic apoptotic pathway involves the activation of death receptors at the cell surface, followed by a caspase cascade that eventually leads to the execution of cell death. In contrast, different proapoptotic stimuli initiate the intrinsic pathway by triggering mitochondrial membrane permeabilization (MMP). Following MMP, intermembrane space proteins are released into the cytosol, the mitochondrial transmembrane potential (Δψm) is dissipated, and the bioenergetic and redox-detoxifying functions of mitochondria are compromised. The resulting bioenergetic and redox crises, associated with the activation of both caspase-dependent and -independent executioner mechanisms, commit the cell to death. The two pathways are interconnected by the BH3-only protein Bid, whose truncated form (tBid) is generated by caspase-8 and can target mitochondria to trigger MMP. For a more detailed description of the intrinsic and extrinsic pathways of apoptosis please refer to the Introduction and to . DISC, death-inducing signaling complex; ER, endoplasmic reticulum.
Paper: Viral Control of Mitochondrial Apoptosis. Lorenzo Galluzzi, et al. PLoS Pathog. 2008 May;4(5):e1000018. PMC2376094, F1
Pathway figure: Viral Control of Mitochondrial Apoptosis
